Target: MAP3K8
Organism: Homo sapiens
Identifier: P41279
Protein name: Mitogen-activated protein kinase kinase kinase 8

Regulation collected from pathway and interaction resources:
NFKB1 (Nuclear factor NF-kappa-B p105 subunit) inhibits MAP3K8 [CancerCellMap, HINT, HPRD, InnateDB, IntAct, Lit-BM-17, NetPath, REACH, SIGNOR, SPIKE, Wang; PMID 9950430, 12832462, 14743216, 16291755, 25852190, 29084252, 15169888, 21988832, 25609649, 23557442, 22435554, 17145710]
MAP3K8 (Mitogen-activated protein kinase kinase kinase 8) acts on MAP3K8 [HINT, InnateDB, NetPath, iPTMnet; PMID 19754427, 25918157, 27502541, 10072079, 14743216, 9950430]
AKT1 acts on MAP3K8 [TCRcuration; PMID 12138205, 23109003]
AKT1 (RAC-alpha serine/threonine-protein kinase) activates MAP3K8 [HPRD, HPRD-phos, Kinexus, NetworKIN, PhosphoPoint, PhosphoSite, Reactome, SIGNOR, Wang, iPTMnet, phosphoELM; PMID 12138205, 17570479]
AKT3 (RAC-gamma serine/threonine-protein kinase) activates MAP3K8 [KEGG, Reactome, TCRcuration, Wang; PMID 12138205, 23109003]
CHUK (Inhibitor of nuclear factor kappa-B kinase subunit alpha) acts on MAP3K8 [HPRD, InnateDB, KEGG, PhosphoPoint; PMID 10072079]
KSR2 (Kinase suppressor of Ras 2) inhibits MAP3K8 [InnateDB, SPIKE; PMID 12975377]
MYC (Myc proto-oncogene protein) inhibits MAP3K8 [SPIKE; PMID 17093053]
NFKB1+RELA complex inhibits MAP3K8 [SIGNOR; PMID 22435554]
TLR4 (Toll-like receptor 4) acts on MAP3K8 [Macrophage; PMID 16484370]
Signalling regulators without a cited paper, each activates MAP3K8: AKT2 [Reactome, Wang]; EPHA3, GCK, MAP4K3, MAPK9, PDPK1 [Wang]; MAP4K4 [KEGG, Wang]
Signalling regulators without a cited paper, each acts on MAP3K8: PDK1 [HPRD, PhosphoSite, phosphoELM]; PIM2 [iPTMnet]
AR (Androgen receptor) regulates transcription of MAP3K8 [HTRIdb; PMID 20610535]
FOXP3 (Forkhead box protein P3) regulates transcription of MAP3K8 [HTRIdb; PMID 20554955]
hsa-miR-144-3p targets the mRNA of MAP3K8 [miRTarBase; PMID 27717821]
hsa-miR-370-3p targets the mRNA of MAP3K8 [miRTarBase; PMID 17621267]
Phosphorylation at Ser400 by AKT1 [HPRD, KEA, PhosphoSite, Reactome, SIGNOR, phosphoELM; PMID 12138205]; PDK1 [HPRD, PhosphoSite, phosphoELM]
Phosphorylation at Ser413 by AKT1 [HPRD, KEA, SIGNOR, phosphoELM; PMID 12138205, 17570479]

Intercellular roles and location: intracellular, receptor
SIGNOR pathways: Toll like receptors
NetPath pathways: Receptor activator of nuclear factor kappa-B ligand (RANKL); T Cell Receptor (TCR); Tumor necrosis factor (TNF) alpha
SignaLink pathways: Receptor tyrosine kinase; T-cell receptor; Toll-like receptor